Elongator holo complex

Organism: Homo sapiens

Subunits:
Elongator complex protein 2 (ELP2, UniProt Q6IA86). Regulates the ligand-dependent activation of STAT3.
Elongator complex protein 3 (ELP3, UniProt Q9H9T3), EC 2.3.1.48. Catalytic histone acetyltransferase subunit of the RNA polymerase II elongator complex, which is a component of the RNA polymerase II (Pol II) holoenzyme and is involved in transcriptional elongation. Elongator may play a role in chromatin remodeling and is involved in acetylation of histones H3 and probably H4. May also have a methyltransferase activity. Involved in cell migration.
Elongator complex protein 4 (ELP4, UniProt Q96EB1). Acts as subunit of the RNA polymerase II elongator complex, which is a histone acetyltransferase component of the RNA polymerase II (Pol II) holoenzyme and is involved in transcriptional elongation. Elongator may play a role in chromatin remodeling and is involved in acetylation of histones H3 and probably H4.
Elongator complex protein 1 (IKBKAP, UniProt O95163). May act as a scaffold protein that may assemble active IKK-MAP3K14 complexes (IKKA, IKKB and MAP3K14/NIK).